A compound

Properties:
- Formula: C23H16O11
- Exact mass: 468.0693
- Mol weight: 468.36

The compound described above: Cromolyn
KEGG compound C06928
Also called: Cromoglicic acid

Comment:
- Same as: D07753

Cross-references:
- CAS: 16110-51-3
- PubChem: 9145
- ChEBI: 59773
- NIKKAJI: J9.027A
